A KEGG ortholog group

Pathways:
* Nonribosomal peptide structures (map01054)

Functional classification:
* KEGG Orthology (KO) > Brite Hierarchies > Protein families: metabolism > Polyketide biosynthesis proteins
* Polyketide biosynthesis proteins > Polyketide tailoring proteins > Others

The ortholog described above: colibactin biosynthesis amidase
KEGG ortholog K26571
Symbol: clbL

Cross-references:
* COG: COG0154

References:
* Nougayrede JP et al. Escherichia coli induces DNA double-strand breaks in eukaryotic cells. Science 313:848-51 (2006) PMID:16902142
* Tang JW et al. Biosynthesis and bioactivities of microbial genotoxin colibactins. Nat Prod Rep 39:991-1014 (2022) PMID:35288725
